Pathway figure: Targeting the Hedgehog pathway
Paper: Role of Protein Kinases in Hedgehog Pathway Control and Implications for Cancer Therapy. Valentina Montagnani, et al. Cancers (Basel). 2019 Apr;11(4):449. PMC6520855, F2
Possible Homo sapiens genes, matched automatically to the figure's text: KIF7, SMO, DYRK1B, BRD4

Caption: Targeting the Hedgehog pathway. Inhibition of the HH pathway by direct SMO and GLI inhibitors (red boxes) and by small molecules or drugs targeting protein kinases. Indicated are protein kinases that act as negative regulators (red) and positive regulators (green) of the GLI. For each protein kinase agonists and antagonists are reported. For details regarding the inhibitors and their target or mechanism of action see . Abbreviations: SMO, Smoothened; PTCH, Patched; KIF7, kinesin family member 7; HH, Hedgehog; GLI1/2A, GLI1/2 activators; CK1α, casein kinase 1α; CK2, casein kinase 2; PKA, protein kinase A; S6K1, ribosomal protein S6 kinase 1; PI3K, phosphatidylinositol-3-kinase; DYRK1B, dual specificity tyrosine-phosphorylation-regulated kinase 1B; aPKCι/λ, atypical protein kinase ι/λ; BRD4, bromodomain-containing protein 4.
